Ortholog: mycothiol synthase
KEGG ortholog K15520
Symbol: mshD
EC: 2.3.1.189

Functional classification:
KEGG Orthology (KO) > Not Included in Pathway or Brite > Unclassified: metabolism > Enzymes with EC numbers
Enzymes > 2. Transferases > 2.3  Acyltransferases > 2.3.1  Transferring groups other than aminoacyl groups > 2.3.1.189  mycothiol synthase

Genes in model organisms:
Mycobacterium tuberculosis H37Rv: mshD

Cross-references:
COG: COG0456
GO: 0035447

References:
Newton GL et al. The glycosyltransferase gene encoding the enzyme catalyzing the first step of mycothiol biosynthesis (mshA). J Bacteriol 185:3476-9 (2003) doi:10.1128/JB.185.11.3476-3479.2003
Newton GL et al. Biosynthesis and functions of mycothiol, the unique protective thiol of Actinobacteria. Microbiol Mol Biol Rev 72:471-94 (2008) doi:10.1128/MMBR.00008-08
